MNXR196432: reaction in the MetaNetX namespace

Reaction: (1R,6R)-1,2,5,5a,6,7-hexahydrophenazine-1,6-dicarboxylate (MNXM1372573) + O2 (MNXM735438) = (1R,10aS)-1,4,10,10a-tetrahydrophenazine-1,6-dicarboxylate (MNXM162445) + H(+) (MNXM1) + H2O2 (MNXM732620)
Mass and charge balanced.
Compounds:
- (1R,6R)-1,2,5,5a,6,7-hexahydrophenazine-1,6-dicarboxylate (MNXM1372573; seedM:cpd23680), C14H13N2O4, charge -1, SMILES O=C([O-])C1=CC=CC2=C1NC1CC=C[C@@H](C(=O)[O-])[C@@H]1[NH2+]2
- O2 (MNXM735438; chebi:15379), O2, charge 0, SMILES O=O
- (1R,10aS)-1,4,10,10a-tetrahydrophenazine-1,6-dicarboxylate (MNXM162445; chebi:131973), C14H10N2O4, charge -2, SMILES O=C([O-])C1=CC=CC2=C1N=C1CC=C[C@@H](C(=O)[O-])[C@@H]1N2
- H(+) (MNXM1; mnx:PROTON), H, charge 1, SMILES [H+]
- H2O2 (MNXM732620; chebi:16240), H2O2, charge 0, SMILES [H]OO[H]

The same reaction in each source database:
- ModelSEED rxn47246: O2 + (1R,6R)-1,2,5,5a,6,7-hexahydrophenazine-1,6-dicarboxylate = H2O2 + (1R,10aS)-1,4,10,10a-tetrahydrophenazine-1,6-dicarboxylate
